GntR regulon
Escherichia coli str. K-12 substr. MG1655, RegPrecise 3

Biological process: Gluconate utilization
Effector: Gluconate
Regulator family: LacI
Regulator locus tag: b3438
Regulog: GntR - Enterobacteriales
Regulator type: Transcription factor
Regulation mode: repressor
Size: 10 genes in 5 operons
Method: comparative genomics reconstruction; positions are relative to the first gene's start codon

Regulated operons:
Operon gntT
  Sites: AGATGTTACCCGTATCATTC at -178 (score 5.9); TGACGTTACCCATAACAAAT at -37 (score 4.9)
  gntT (b3415): High-affinity H+/gluconate symporter
Operon gntK-gntU
  Sites: CAATGTTACCGATAACAGTT at -61 (score 6.4); AACAGTTACCCGTAACATTT at -48 (score 5.8)
  gntK (b3437): Thermoresistant gluconokinase (EC 2.7.1.12)
  gntU (b4476): Low-affinity gluconate transporter
Operon edd-eda
  Site: TTATTTTACCGGTAACATGA at -212 (score 6.3)
  edd (b1851): 6-phosphogluconate dehydratase (EC 4.2.1.12)
  eda (b1850): 2-keto-3-deoxygluconate 6-phosphate aldolase (EC 4.1.2.14)
Operon idnK
  Site: CTATGTTACGCATAACGTGA at -119 (score 5)
  idnK (b4268): Thermoresistant gluconokinase (EC 2.7.1.12)
Operon idnD-idnO-idnT-idnR
  Sites: TAtTtcTACtGaTAAgAaTT at -146 (score 3.8); TcAcGTTAtgcGTAACATag at -116 (score 3.8)
  idnD (b4267): L-idonate 5-dehydrogenase (EC 1.1.1.264)
  idnO (b4266): Gluconate 5-dehydrogenase (EC 1.1.1.69)
  idnT (b4265): L-idonate and D-gluconate transporter
  idnR (b4264): L-idonate utilization transcriptional regulator IdnR, LacI family
